# PAXIP1
Organism: Homo sapiens
Identifier: Q6ZW49
Protein name: PAX-interacting protein 1

Regulation collected from pathway and interaction resources:
- TP53BP1 (TP53-binding protein 1) activates PAXIP1 [BioGRID, HINT, HPRD, IntAct, SPIKE; PMID 14576432, 15456759, 17690115, 19414588, 19481982]
- ATR (Serine/threonine-protein kinase ATR) acts on PAXIP1 [SPIKE; PMID 17478428]
- Binding partners, no direction known: ASH2L [HINT, IntAct; PMID 17178841, 17500065, 17925232, 33961781]; H2AX [HINT, Lit-BM-17; PMID 22064073]; PAGR1 [BioGRID, HINT, HPRD, IntAct; PMID 19124460, 17178841, 17500065, 33961781]; RBBP5 [HINT, IntAct; PMID 17178841, 17500065, 17925232, 33961781]; WDR5 [HINT, IntAct; PMID 17178841, 17500065, 17925232, 33961781]

Intercellular roles and location: intracellular
SIGNOR pathways: Focal segmental glomerulosclerosis